Cofactors FolateBiosynthesis, Cofactors ShikimateBiosynthesis in an unnamed organism
Subsystem of plata_orig_xml (BioModels MODEL2408040005), a genome-scale metabolic model of an unnamed organism. It holds 1 reaction and 1 gene.

- chorismate + L_Glutamine -> 4 amino 4 deoxychorismate + L_Glutamate in the cytoplasm. 4-amino-4-deoxychorismate synthase (EC 2.6.1.85), encoded by PFI1100w.